Text mining of the figure suggests these Homo sapiens genes: MAPK12, MAPK13, MAPK14, MAPK11, AGER, GSK3B

Caption: Schematic depiction of RAGE-dependent signaling pathway that regulates β- and γ-secretase cleavage of APP to generate Aβ, at least in part through activation of GSK3β and p38 MAP kinase.
Paper: RAGE mediates Aβ accumulation in a mouse model of Alzheimer’s disease via modulation of β- and γ-secretase activity. Fang Fang, et al. Hum Mol Genet. 2018 Mar 15;27(6):1002-1014. PMC6075512, F8
Pathway figure: Schematic depiction of RAGE-dependent signaling pathway that regulates Beta- and Gamma-secretase cleavage of APP to generate AB, at least in part through activation of GSK3B and p38 MAP kinase
